Regulated operon: yhfL
Organism: Bacillus subtilis 168
Source: DBTBS 4.1

Genes
Genes Synonyms Direction Genome position Function COG ID
yhfL
+ 1100980..1102521 COG0318IQ

Operon evidence: Northern blotting (1.7 kb transcript)
Reference: Matsuoka H, et al. (2006)

Promoters

Binding factor Regulation Location Absolute position Binding seq.(cis-element) Experimental evidence
YsiA Negative -38:+44 1100888..1100969 GCTCTTGAGTGTTTTTTTCTGTTTCTCTATAATGGAGAAGAAAGCTTGGCTTCAATAATGAATGACTATTCATTCACTTAAG Matsuoka H, et al. (2006): NB DB PE GS FT RG
SigA Promoter -38:+44 1100888..1100969 GCTCTTGAGTGTTTTTTTCTGTTTCTCTATAATGGAGAAGAAAGCTTGGCTTCAATAATGAATGACTATTCATTCACTTAAG Matsuoka H, et al. (2006): PE NB

Terminator

Terminator sequence Absolute position Position from stop codon Free energy [kcal/mol] Downstream of
AATAAAATGAAAAAGCGAAGCGGTTAGCTTCGCTTTTTCATTTTCAAT
              >>>>>>>     <<<<<<<
1102531..1102549
10..28
-14.1
yhfL
